MNXR185193: reaction in the MetaNetX namespace

Reaction: 9 malonyl-CoA (MNXM1106093) + ACP (MNXM740696) = 9 CO2 (MNXM13) + a nonadecane-2,4,6,8,10,12,14,16,18-nononyl-[acp] (MNXM163870) + 9 CoA (MNXM727276)
Not balanced or not checked.
Compounds:
- malonyl-CoA (MNXM1106093; chebi:57384), C24H33N7O19P3S, charge -5, SMILES CC(C)(COP(=O)([O-])OP(=O)([O-])OC[C@H]1O[C@@H](N2C=NC3=C2N=CN=C3N)[C@H](O)[C@@H]1OP(=O)([O-])[O-])[C@@H](O)C(=O)NCCC(=O)NCCSC(=O)CC(=O)[O-]
- ACP (MNXM740696; seedM:cpd11493)
- CO2 (MNXM13; chebi:16526), CO2, charge 0, SMILES O=C=O
- a nonadecane-2,4,6,8,10,12,14,16,18-nononyl-[acp] (MNXM163870; metacycM:CPD-18209), C32H43N3O17PS*2, charge -1, SMILES [*]N[C@@H](COP(=O)([O-])OCC(C)(C)[C@@H](O)C(=O)NCCC(=O)NCCSC(=O)CC(=O)CC(=O)CC(=O)CC(=O)CC(=O)CC(=O)CC(=O)CC(C)=O)C([*])=O
- CoA (MNXM727276; chebi:57287), C21H32N7O16P3S, charge -4, SMILES CC(C)(COP(=O)([O-])OP(=O)([O-])OC[C@H]1O[C@@H](N2C=NC3=C2N=CN=C3N)[C@H](O)[C@@H]1OP(=O)([O-])[O-])[C@@H](O)C(=O)NCCC(=O)NCCS

The same reaction in each source database:
- ModelSEED rxn43501: 9 H+ + 9 Malonyl-CoA + ACP = 9 CoA + 9 CO2 + CPD-18209
